magnolialide
Rattus norvegicus, Comparative Toxicogenomics Database, MeSH C417229

Magnolialide results in decreased secretion of protein:
- Hexb, Il4 (PMID 23891890)

Magnolialide results in decreased expression of mRNA:
- Il4 (PMID 23891890)
